Organisms with evidence: Arabidopsis thaliana col, Glycine max, Nicotiana tabacum, Pisum sativum
Source: MetaCyc

Steps:
1. a homogalacturonan + UDP-α-D-galacturonate => a homogalacturonan + UDP (EC 2.4.1.43)
   enzyme: UDP-D-galacturonate:1,4-a-poly-D-galacturonate 4-a-D-galacturonosyltransferase, gene not recorded (protein α 1,4-galacturonosyltransferase)
2. S-adenosyl-L-methionine + a homogalacturonan => a methyl-esterified homogalacturonan + S-adenosyl-L-homocysteine + H+ (EC 2.1.1.-)
   enzyme: homogalacturonan methyltransferase, gene not recorded; activated by a phosphatidylcholine, Mn2+, an L-1-phosphatidylethanolamine; inhibited by a 1-phosphatidyl-1D-myo-inositol, Mn2+, ATP, Mg2+, GTP
   enzyme: pectin methyltransferase, gene not recorded; inhibited by Zn2+, Fe3+, Cu2+, Mn2+, S-adenosyl-L-homocysteine, Ca2+

The pathway described above is: homogalacturonan biosynthesis

Identifier: PWY-1061
Synonyms: pectin biosynthesis
Pathway class: Primary Cell Wall; Polysaccharide Biosynthesis
Linked pathways: UDP-α-D-galacturonate -> UDP-alpha-D-galacturonate biosynthesis II (from D-galacturonate) -> UDP-alpha-D-galacturonate biosynthesis I (from UDP-D-glucuronate)
Expected taxonomic range: Embryophyta
References: PMID 10482684, 10805450, 11553763

Summary:
Homogalacturonan (HGA) is a linear chain of 1,4-linked a-D-galacturonic acid residues in which some of the carboxyl groups are methyl esterified. HGA accounts for up to 60% of the pectin found in primary cell walls of all plants.

To synthesize HGA, UDP-galacturonate is formed from UDP-glucuronate in the cytosol. UDP- galacturonate is then transported into the Golgi by a proposed UDP- galacturonate:UMP antiporter. The galacturonate residue is transferred onto a growing HGA chain. Some of the newly added galacturonate residues are methyl esterifed at the C-6 carboxyl group. Vesicles containing the newly synthesized HGA are targeted to and fuse with the plasmamembrane thereby releasing the HGA into the exocellular space for subsequent incorporation into the wall.
